EEF1A1: pathway-derived functional interactions
Reactome functional interaction network. Organism: Homo sapiens.

- EEF1A1 acts on [activation] HSF1.
- EEF1A1 is acted on by [catalysis, same complex, shared input] FAU, RPL10, RPL10A, RPL11, RPL12, RPL13, RPL13A, RPL14, RPL15, RPL17, RPL18, RPL18A, RPL19, RPL21, RPL22, RPL23, RPL23A, RPL24, RPL26, RPL27, RPL27A, RPL28, RPL29, RPL3, RPL30, RPL31, RPL32, RPL34, RPL35, RPL35A, RPL36, RPL36A, RPL37, RPL37A, RPL38, RPL39, RPL4, RPL41, RPL5, RPL6, RPL7, RPL7A, RPL8, RPL9, RPLP0, RPLP1, RPLP2, RPS10, RPS11, RPS12, RPS13, RPS14, RPS15, RPS15A, RPS16, RPS17, RPS18, RPS19, RPS2, RPS20, RPS21, RPS23, RPS24, RPS25, RPS26, RPS27, RPS27A, RPS28, RPS29, RPS3, RPS3A, RPS4X, RPS4Y1, RPS5, RPS6, RPS7, RPS8, RPS9, RPSA, UBA52.
- EEF1A1 is acted on by [catalysis, shared input] EEF1B2, EEF1D, EEF1G.
- EEF1A1 is acted on by [catalysis] EEF1AKMT1, EEF1AKMT2.
- EEF1A1 is acted on by [expression control] TP53.
- EEF1A1 is functionally linked, without direction, to [same complex, shared input] GFAP.
- EEF1A1 is functionally linked, without direction, to [shared input] EEF2.